EC 4.1.1.B11: siroheme decarboxylase (BRENDA)
Reaction: siroheme = 12,18-didecarboxysiroheme + 2 CO2
Class: Lyases > Carbon-carbon lyases > Carboxy-lyases
Synonyms: AhbA/B, AhbAB, Mbar A1459/Mbar A1460, sirohaem decarboxylase